# CGA
Organism: Homo sapiens
Protein name: Glycoprotein hormones alpha chain

Receptors in cell-cell communication lists:
1. LHCGR (Lutropin-choriogonadotropic hormone receptor): listed by Baccin 2019 (via LIANA), CellCall (via LIANA), CellChatDB (via LIANA), CellChatDB v2, CellPhoneDB (via LIANA), CellTalkDB, Cellinker (via LIANA), ConnectomeDB2025, Guide to Pharmacology (via LIANA), LIANA consensus, LRdb, NicheNet v1, NicheNet v2, OmniPath ligrecextra, Qiao 2014, Ramilowski 2015, connectomeDB2020, iTALK; LHB signalling; secreted signaling; KEGG: hsa04080; secreted ligand; literature supported; stimulation; PMID 1922095, 10342833, 12727981, 34552239
2. FSHR (Follicle-stimulating hormone receptor): listed by Baccin 2019 (via LIANA), CellCall (via LIANA), CellChatDB (via LIANA), CellChatDB v2, CellPhoneDB (via LIANA), CellTalkDB, ConnectomeDB2025, Guide to Pharmacology (via LIANA), HPMR (via LIANA), LIANA consensus, LRdb, NicheNet v1, NicheNet v2, OmniPath ligrecextra, Qiao 2014, Ramilowski 2015, iTALK; FSH signalling; secreted signaling; KEGG: hsa04080; literature supported; stimulation; PMID 30910395, 12374801, 15662415, 24692546, 2126341, 36720854, 22802634
3. TSHR (Thyrotropin receptor): listed by Baccin 2019 (via LIANA), CellCall (via LIANA), CellChatDB (via LIANA), CellChatDB v2, CellTalkDB, ConnectomeDB2025, Guide to Pharmacology (via LIANA), HPMR (via LIANA), LIANA consensus, LRdb, NicheNet v1, NicheNet v2, OmniPath ligrecextra, Ramilowski 2015, iTALK; TSH signalling; secreted signaling; KEGG: hsa04080; literature supported; stimulation; PMID 26198319, 32196115, 7919997, 35940205, 20181794, 35940204, 12045258, 15571461
4. ADCYAP1R1 (Pituitary adenylate cyclase-activating polypeptide type I receptor): listed by CellCall (via LIANA), CellTalkDB, LIANA consensus, LRdb, NicheNet v1, NicheNet v2, OmniPath ligrecextra; predicted; stimulation; PMID 32196115
5. ADRB2 (Beta-2 adrenergic receptor): listed by CellTalkDB, LIANA consensus, LRdb, NicheNet v1, NicheNet v2, OmniPath ligrecextra; predicted; PMID 32196115
6. ADRB3 (Beta-3 adrenergic receptor): listed by CellTalkDB, LIANA consensus, LRdb, NicheNet v1, NicheNet v2, OmniPath ligrecextra; predicted; PMID 32196115
7. GPR20 (G protein-coupled receptor 20): listed by CellTalkDB, LIANA consensus, LRdb, NicheNet v1, NicheNet v2, OmniPath ligrecextra; predicted; PMID 32196115
8. GPR84 (G protein-coupled receptor 84): listed by CellTalkDB, LIANA consensus, LRdb, NicheNet v1, NicheNet v2, OmniPath ligrecextra; predicted; PMID 32196115
9. PTH1R (Parathyroid hormone/parathyroid hormone-related peptide receptor): listed by CellTalkDB, LIANA consensus, LRdb, NicheNet v1, NicheNet v2, OmniPath ligrecextra; predicted; PMID 32196115
10. RAMP2 (Receptor activity-modifying protein 2): listed by CellTalkDB, LIANA consensus, LRdb, NicheNet v1, NicheNet v2, OmniPath ligrecextra; predicted; PMID 32196115
11. RAMP3 (Receptor activity-modifying protein 3): listed by CellTalkDB, LIANA consensus, LRdb, NicheNet v1, NicheNet v2, OmniPath ligrecextra; predicted; PMID 32196115
12. VIPR1 (Vasoactive intestinal polypeptide receptor 1): listed by CellTalkDB, LIANA consensus, LRdb, NicheNet v1, NicheNet v2, OmniPath ligrecextra; predicted; PMID 32196115
13. SIRPA (Tyrosine-protein phosphatase non-receptor type substrate 1): listed by LRdb, OmniPath ligrecextra, Ramilowski 2015, iTALK; putative
14. ADORA2A (Adenosine receptor A2a): listed by NicheNet v1; predicted
15. ADORA2B (Adenosine receptor A2b): listed by NicheNet v1; predicted
16. ADRB1 (Beta-1 adrenergic receptor): listed by NicheNet v1; predicted
17. AVPR2 (Vasopressin V2 receptor): listed by NicheNet v1; predicted
18. CALCR (Calcitonin receptor): listed by NicheNet v1; predicted
19. CALCRL (Calcitonin gene-related peptide type 1 receptor): listed by NicheNet v1; predicted
20. CRHR1 (Corticotropin-releasing hormone receptor 1): listed by NicheNet v1; predicted
21. CRHR2 (Corticotropin-releasing hormone receptor 2): listed by NicheNet v1; predicted
22. DRD1 (Dopamine receptor D1): listed by NicheNet v1; predicted
23. DRD5 (Dopamine receptor D5): listed by NicheNet v1; predicted
24. GCGR (Glucagon receptor): listed by NicheNet v1; predicted
25. GHRHR (Growth hormone-releasing hormone receptor): listed by NicheNet v1; predicted
26. GIPR (Gastric inhibitory polypeptide receptor): listed by NicheNet v1; predicted
27. GLP1R (Glucagon-like peptide 1 receptor): listed by NicheNet v1; predicted
28. GLP2R (Glucagon-like peptide 2 receptor): listed by NicheNet v1; predicted
29. GPBAR1 (G protein-coupled bile acid receptor 1): listed by NicheNet v1; predicted
30. GPR15 (G protein-coupled receptor 15): listed by NicheNet v1; predicted
31. GPR150 (Probable G protein-coupled receptor 150): listed by NicheNet v1; predicted
32. GPR176 (G protein-coupled receptor 176): listed by NicheNet v1; predicted
33. GPR25 (C-X-C chemokine receptor GPR25): listed by NicheNet v1; predicted
34. GPR27 (Probable G protein-coupled receptor 27): listed by NicheNet v1; predicted
35. GPR45 (Probable G protein-coupled receptor 45): listed by NicheNet v1; predicted
36. GPR83 (G protein-coupled receptor 83): listed by NicheNet v1; predicted
37. HRH2 (Histamine H2 receptor): listed by NicheNet v1; predicted
38. HTR4 (5-hydroxytryptamine receptor 4): listed by NicheNet v1; predicted
39. HTR6 (5-hydroxytryptamine receptor 6): listed by NicheNet v1; predicted
40. HTR7 (5-hydroxytryptamine receptor 7): listed by NicheNet v1; predicted
41. MC1R (Melanocyte-stimulating hormone receptor): listed by NicheNet v1; predicted
42. MC2R (Adrenocorticotropic hormone receptor): listed by NicheNet v1; predicted
43. MC3R (Melanocortin receptor 3): listed by NicheNet v1; predicted
44. MC4R (Melanocortin receptor 4): listed by NicheNet v1; predicted
45. MC5R (Melanocortin receptor 5): listed by NicheNet v1; predicted
46. NPSR1 (Neuropeptide S receptor): listed by NicheNet v1; predicted
47. PTGDR (Prostaglandin D2 receptor): listed by NicheNet v1; predicted
48. PTGER2 (Prostaglandin E2 receptor EP2 subtype): listed by NicheNet v1; predicted
49. PTGER4 (Prostaglandin E2 receptor EP4 subtype): listed by NicheNet v1; predicted
50. PTGIR (Prostacyclin receptor): listed by NicheNet v1; predicted
51. PTH2R (Parathyroid hormone 2 receptor): listed by NicheNet v1; predicted
52. PTPN12 (Tyrosine-protein phosphatase non-receptor type 12): listed by Qiao 2014
53. RAMP1 (Receptor activity-modifying protein 1): listed by NicheNet v1; predicted
54. RXFP1 (Relaxin receptor 1): listed by NicheNet v1; predicted
55. RXFP2 (Relaxin receptor 2): listed by NicheNet v1; predicted
56. SCTR (Secretin receptor): listed by NicheNet v1; predicted
57. TAAR1 (Trace amine-associated receptor 1): listed by NicheNet v1; predicted
58. VIPR2 (Vasoactive intestinal polypeptide receptor 2): listed by NicheNet v1; predicted